tumor suppressor arf inhibits ribosomal biogenesis

Organism: Homo sapiens
Source: BioCarta (as imported by the Pathway Interaction Database) arfpathway

Outcomes:
- degradation: activated by: p14arf (CDKN2A)
- ribosome biogenesis: inhibitors (-): p14arf (CDKN2A)
- ribosome biogenesis: activated by: 5.8 S rRNA

Steps (the source gives no order; links and order are inferred where one step's product is used by another):

Step 1
Inputs: ATM
Outputs: ATM {active}
Activated by: the process response to radiation
Leads to: step 2

Step 2
Inputs: p53 (TP53)
Outputs: p53 (TP53) {active}
Catalysed by: CK-1 | ATM {active}
Activated by: the process response to radiation
Where:
  CK-1 = any of CK-1-alpha, CK-1-delta
Leads to: step 3

Step 3: Complex assembly
Inputs: I-kappa-B-beta (NFKBIB) + p53 (TP53) {active}
Outputs: p53/I-kappa-B-beta [cytoplasm]
Activated by: the process response to radiation
Where:
  p53/I-kappa-B-beta = complex of I-kappa-B-beta (NFKBIB), p53 (TP53) {active}
Leads to: step 4

Step 4: Complex assembly
Inputs: p53/I-kappa-B-beta [cytoplasm]
Outputs: p53 (TP53) {active} [nucleus]
Activated by: the process response to radiation
Leads to: step 7, step 5, step 9

Step 5: Gene expression
Product: p14arf (CDKN2A)
Activated by: E2F-1 (E2F1) [nucleus] | c-MYC [nucleus] | c-ABL (ABL1) [nucleus] | E1A [nucleus]
Inhibitors (-): Twist (TWIST1) [nucleus] | Tbx2 [nucleus] | p53 (TP53) {active} [nucleus]
Leads to: step 6, step 8, ribosome biogenesis, degradation

Step 6
Inputs: RB (RB1)
Outputs: RB (RB1) {active}
Location: nucleus
Catalysed by: p14arf (CDKN2A)
Leads to: step 7

Step 7: Gene expression
Product: 5.8 S rRNA
Activated by: RNA POL I/rRNA TFs
Inhibitors (-): RB (RB1) {active} [nucleus] | p53 (TP53) {active} [nucleus]
Where:
  RNA POL I/rRNA TFs = complex of polymerase (RNA) I polypeptide A 194kDa (POLR1A), polymerase (RNA) I polypeptide C 30kDa (POLR1C), polymerase (RNA) I polypeptide D 16kDa (POLR1D), polymerase (RNA) I polypeptide B 128kDa (POLR1B), rRNA TFs
Leads to: ribosome biogenesis

Step 8
Inputs: PI3K {active}
Outputs: PI3K
Catalysed by: p14arf (CDKN2A)
Where:
  PI3K {active} = complex of PI3K regulatory subunit polypeptide 1 (PIK3R1), phosphatidylinositol-4,5-bisphosphate 3-kinase (PIK3CA)
  PI3K = complex of PI3K regulatory subunit polypeptide 1 (PIK3R1), phosphatidylinositol-4,5-bisphosphate 3-kinase (PIK3CA)

Step 9: Gene expression
Product: MDM2
Activated by: the process response to radiation | p53 (TP53) {active} [nucleus]
Leads to: step 10

Step 10
Inputs: MDM2
Outputs: MDM2 {active}
Catalysed by: AKT (AKT1)
Leads to: step 11

Step 11: Complex assembly
Inputs: ubiquitin + E2 (UBE2A) + p53 (TP53)
Outputs: ubiquitin/p53/E2
Catalysed by: MDM2 {active}
Inhibitors (-): HSP70 (HSPA1A) | HSP90 (HSP90AA1) | HSP40 (DNAJB1P1)
Where:
  ubiquitin/p53/E2 = complex of E2 (UBE2A), ubiquitin, p53 (TP53)

Step 12
Inputs: RAC1
Outputs: RAC1 {active}
Catalysed by: PI3K {active}

Members (23): ABL1, AKT1, ATM, CDKN2A, DNAJB1P1, E2F1, HSP90AA1, HSPA1A, MDM2, MYC, NFKBIB, PIK3CA, PIK3R1, POLR1A, POLR1B, POLR1C, POLR1D, RAC1, RB1, TBX2, TP53, TWIST1, UBE2A